Type: synthetic organic

Targets:
1. histone deacetylase 1 [HDAC1] (inhibitor, inhibition; pKi 8.8; human; PMID 20139990)
2. histone deacetylase 2 [HDAC2] (inhibitor, inhibition; pKi 8.7; human; PMID 20139990)
3. histone deacetylase 3 [HDAC3] (inhibitor, inhibition; pKi 8.4; human; PMID 20139990)
4. histone deacetylase 4 [HDAC4] (inhibitor, inhibition; pKi 5.1; human; PMID 20139990)
5. histone deacetylase 5 [HDAC5] (inhibitor, inhibition; pKi 6.0; human; PMID 20139990)
6. histone deacetylase 6 [HDAC6] (inhibitor, inhibition; pKi 9.6; human; PMID 20139990)
7. histone deacetylase 7 [HDAC7] (inhibitor, inhibition; pKi 5.7; human; PMID 20139990)
8. histone deacetylase 8 [HDAC8] (inhibitor, inhibition; pKi 7.0; human; PMID 20139990)
9. histone deacetylase 9 [HDAC9] (inhibitor, inhibition; pKi 5.1; human; PMID 20139990)

Ligand: scriptaid